Pathway: N-acetylneuraminate degradation
Organism: Clostridium perfringens (strain ATCC 13124 / DSM 756 / JCM 1290 / NCIMB 6125 / NCTC 8237 / Type A)

Class: Amino-sugar metabolism

Sub-pathway: D-fructose 6-phosphate from N-acetylneuraminate
Step 1 of 5: N-acetylneuraminate lyase, gene nanA (CPF_0178), UniProt Q0TUP8, EC 4.1.3.3
  aceneuramate = aldehydo-N-acetyl-D-mannosamine + pyruvate [RHEA:23296]
  Location: Cytoplasm
  Function: Catalyzes the reversible aldol cleavage of N-acetylneuraminic acid (sialic acid; Neu5Ac) to form pyruvate and N-acetylmannosamine (ManNAc) via a Schiff base intermediate.
  Evidence for the pathway: by sequence model
Step 3 of 5: N-acetylmannosamine-6-phosphate 2-epimerase, gene nanE (CPF_0177), UniProt Q0TUP9, EC 5.1.3.9
  an N-acyl-D-mannosamine 6-phosphate => an N-acyl-D-glucosamine 6-phosphate [RHEA:23932]
  aldehydo-N-acetyl-D-mannosamine 6-phosphate => N-acetyl-D-glucosamine 6-phosphate [RHEA:25257]
  Function: Epimerase involved in the degradation of sialic acid. Converts N-acetylmannosamine-6-phosphate (ManNAc-6-P) to N-acetylglucosamine-6-phosphate (GlcNAc-6-P).
  Evidence for the pathway: by sequence model
Step 5 of 5: Glucosamine-6-phosphate deaminase, gene nagB (CPF_2744), UniProt Q0TML8, EC 3.5.99.6
  alpha-D-glucosamine 6-phosphate + H2O = beta-D-fructose 6-phosphate + NH4(+) [RHEA:12172]
  Function: Catalyzes the reversible isomerization-deamination of glucosamine 6-phosphate (GlcN6P) to form fructose 6-phosphate (Fru6P) and ammonium ion.
  Evidence for the pathway: by sequence model
